Relations of Homo sapiens 4-hydroxyestrone in Recon X, through Pathway Commons
The pairs below are inferred automatically from reactions and complexes. Any citations are for those, not for the pair itself.

4-hydroxyestrone is produced from 4-methoxyestrone [PMID 9380738, 11559542]; S-adenosyl-L-homocysteine [PMID 9380738, 11559542]; estrone [PMID 1449532, 9380738].
4-hydroxyestrone is used to produce 4-methoxyestrone [PMID 9380738, 11559542]; S-adenosyl-L-homocysteine [PMID 9380738, 11559542].
4-hydroxyestrone reacts with S-adenosyl-L-methionine [PMID 9380738, 11559542].